EC 2.7.11.11: cAMP-dependent protein kinase (BRENDA) (part 7 of 9)

Protein in Oryctolagus cuniculus: studied in [Murthy 2003, Drumm 2014, Fuller 2014]; New Zealand white rabbits [Zhou 2003]; New Zealand White rabbits, constitutive PKA [Liu 2005]
Natural substrates and products in Oryctolagus cuniculus: inositol 1,4,5-trisphosphate receptor-I is no substrate of PKA in vivo [Murthy 2003]; ATP + ezrin -> ADP + phosphoezrin (recombinant GST-tagged wild-type ezrin transiently expressed in primary gastric parietal cells from stomach, recombinant mutant S66A and S66D ezrin proteins are no substrates, phosphorylation of ezrin leads to activation of parietal cells required for dilation of apical vacuolar membrane and histamine-stimulated acid secretion in gastric mucosa, overview) [Zhou 2003]; activated PKA catalytic subunit C with cAMP or 8-bromo-cAMP, stimulated by beta1-adrenoreceptor activity, inhibits store-operated channel current activity in vascular tissue [Liu 2005]; ATP + CaV1.2 protein -> ADP + phosphorylated CaV1.2 protein (phosphorylation at Ser1700) [Fuller 2014]
Substrates and products in Oryctolagus cuniculus: ATP + inositol 1,4,5-trisphosphate receptor-I -> ADP + phosphorylated inositol 1,4,5-trisphosphate receptor-I (isolated catalytic subunit of PKA, selective phosphorylation at Ser1589 and Ser1755) [Murthy 2003]; ATP + ezrin -> ADP + phosphoezrin (phosphorylation at Ser66, catalytic subunit of PKA) [Zhou 2003]
Cofactors in Oryctolagus cuniculus: ATP [Murthy 2003, Zhou 2003, Liu 2005]
Metals and ions in Oryctolagus cuniculus: Mg2+ [Murthy 2003, Zhou 2003, Liu 2005]
Activators (+) in Oryctolagus cuniculus: cAMP [Murthy 2003, Liu 2005]; cBIMPS [Murthy 2003]; forskolin (activates at concentration above 0.001 mM) [Murthy 2003]; isoproterenol (at concentration below 0.001 mM) [Murthy 2003]; Vasoactive intestinal peptide (i.e. VIP) [Murthy 2003]; cAMP (dependent on) [Zhou 2003]; 8-bromo-cAMP [Liu 2005]
Inhibitors (-) in Oryctolagus cuniculus: myristoylated PKI14-22 amide (selective peptide inhibitor of P KA) [Murthy 2003]; H-89 (selective strong inhibitor) [Liu 2005]; KT5720 (specific for PKA) [Liu 2005]; H-89 (complete inhibition at 0.01 mM) [Drumm 2014]
Localisation in Oryctolagus cuniculus: substrate ezrin is localized at the cytoskeleton of the apical plasma membrane [Zhou 2003]
Source tissue in Oryctolagus cuniculus: smooth muscle cell (gastric, primary) [Murthy 2003]; stomach [Murthy 2003, Zhou 2003]; gastric gland [Zhou 2003]; mucosa (gastric) [Zhou 2003]; myocyte (portal vein smooth muscle myocyte) [Liu 2005]; portal vein (portal vein smooth muscle myocyte) [Liu 2005]; smooth muscle (portal vein smooth muscle myocyte) [Liu 2005]; ICC cell [Drumm 2014]; urethra [Drumm 2014]
pH optimum in Oryctolagus cuniculus: 7.4 (assay at) [Murthy 2003]; 7.5 (assay at) [Zhou 2003]; 7.2 (assay at) [Liu 2005]
Temperature optimum in Oryctolagus cuniculus: 31 °C (in vivo phosphorylation assay at) [Murthy 2003]; 22 °C (assay at room temperature) [Zhou 2003]; 37 °C (assay at) [Liu 2005]
Names used in Oryctolagus cuniculus: PKA [Murthy 2003, Zhou 2003, Liu 2005, Drumm 2014, Fuller 2014]; protein kinase A [Zhou 2003]

Protein in Manduca sexta: studied in [Patel 2004]
Natural substrates and products in Manduca sexta: the enzyme plays a central role in the adipokinetic signaling controling the mobilization of stored lipids in the fat body [Patel 2004]
Substrates and products in Manduca sexta: ATP + fat body triglyceride lipase -> ADP + phosphorylated fat body triglyceride lipase (protein substrate is phosphorylated at Ser563, but not activated by the enzyme, Ser563 is the regulatory site of the enzyme substrate) [Patel 2004]; ATP + histone -> ADP + phosphorylated histone [Patel 2004]; ATP + Kemptide -> ADP + phosphorylated Kemptide [Patel 2004]; ATP + LRRASLG -> ADP + LRRA-phosphoserine-LG (i.e. Kemptide) [Patel 2004]; ATP + PLARTLSVAGLPGKK -> ADP + PLARTL-phosphoserine-VAGLPGKK (syntide 2-derived peptide substrate) [Patel 2004]; ATP + RFARKGSLRQKNV -> ADP + RFARKG-phosphoserine-LRQKNV (PKC-derived peptide substrate) [Patel 2004]; substrate specificity, no activity with peptides derived from Thr-kinase or Tyr-kinase, overview [Patel 2004]
Cofactors in Manduca sexta: ATP (as MgATP2-) [Patel 2004]
Metals and ions in Manduca sexta: Mg2+ (absolutely required, as MgATP2-, best at 0.5 mM Mg2+, inhibitory at higher Mg2+ concentrations, cannot be substituted by Mn2+) [Patel 2004]
Activators (+) in Manduca sexta: adipokinetic hormone (rapid enzyme activation) [Patel 2004]; cAMP (dependent on, 450% activation) [Patel 2004]
Inhibitors (-) in Manduca sexta: Ca2+ (strong inhibition) [Patel 2004]; ethylmaleimide (complete inhibition at 2 mM) [Patel 2004]; genistein (partial inhibition) [Patel 2004]; H-89 (potent inhibitor of PKA) [Patel 2004]; HA1077 (partial inhibition) [Patel 2004]; Mn2+ (strong inhibition) [Patel 2004]; PKI (specific PKA inhibitor protein) [Patel 2004]; staurosporine (partial inhibition) [Patel 2004]
Ki in Manduca sexta: 0.000048 mM for H-89 (pH 7.0, 22°C, catalytic subunit) [Patel 2004]
KM in Manduca sexta: 0.031 mM for Kemptide (pH 7.0, 22°C, catalytic subunit) [Patel 2004]; 0.039 mM for ATP (pH 7.0, 22°C, catalytic subunit) [Patel 2004]; 0.039 mM for ATP (ATP in form of MgATP2-) [Patel 2004]; 0.73 mM for histone (pH 7.0, 22°C, catalytic subunit) [Patel 2004]
Specific activity in Manduca sexta: 0.266 µmol/min/mg (purified catalytic subunit) [Patel 2004]
Localisation in Manduca sexta: cytosol [Patel 2004]
Source tissue in Manduca sexta: fat body [Patel 2004]
Subunits in Manduca sexta: monomer (1 * 45100, isolated catalytic subunit, SDS-PAGE) [Patel 2004]; 2 catalytic subunits and 2 regulatory subunits form a tetramer, the inactive holoenzyme, upon cAMP binding the catalytic subunits are released as monomers and become catalytically active [Patel 2004]
Molecular weight in Manduca sexta: 45100 Da (1 * 45100, isolated catalytic subunit, SDS-PAGE) [Patel 2004]
pH optimum in Manduca sexta: 7 [Patel 2004]
Temperature optimum in Manduca sexta: 22 °C (assay at room temperature) [Patel 2004]
pI in Manduca sexta: large differences between catalytic and regulatory subunits [Patel 2004]
Purification in Manduca sexta: enzyme catalytic subunit from fat body 1773fold to homogeneity by ultracentrifugation and 3 steps of ion exchange chromatography [Patel 2004]
Names used in Manduca sexta: PKA [Patel 2004]

Protein in eukaryota: studied in [Adams Joseph 2003, Adams 2001]
Reaction and mechanism in eukaryota: ATP + a [protein]-(L-serine/L-threonine) = ADP + a [protein]-(L-serine/L-threonine) phosphate (activation involves the activation loop, a polypeptide region outside the active site cleft, which is reversibly phosphorylated at Thr197, phosphorylation leads to enzyme inhibition, activation mechanism, overview) [Adams Joseph 2003]; ATP + a [protein]-(L-serine/L-threonine) = ADP + a [protein]-(L-serine/L-threonine) phosphate (random kinetic mechanism, active site structure with key residues E91, K72, N171, K168, the general base catalyst D166, and essential catalytic D184, overview, reaction mechanism) [Adams 2001]
Natural substrates and products in eukaryota: ATP + a protein -> ADP + a phosphoprotein (regulation by reversible phosphorylation, overview) [Adams Joseph 2003]; ATP + a protein -> ADP + a phosphoprotein (regulation of the enzyme involves reversible phosphorylation at the activation loop, and associative or dissociative mechanisms) [Adams 2001]
Substrates and products in eukaryota: ATP + a protein -> ADP + a phosphoprotein [Adams Joseph 2003]; ATP + a protein -> ADP + a phosphoprotein (the enzyme phosphorylates the peptide substrate LRRASLG) [Adams 2001]; ATP + kemptide -> ADP + phospho-kemptide [Adams 2001]; poor activity on free amino acids, consensus sequence of PKA is R-RXS/T hyd [Adams 2001]
Cofactors in eukaryota: ATP (the binding site is a deep pocket lined by hydrophobic residues, enzyme affinity for ATP is increased 2fold by phosphorylation of the activation loop at Thr197, ATP competes with the phosphorylated activation loop, that acts as an autoinhibitory substrate) [Adams Joseph 2003]; ATP (dependent on, the binding site is a deep pocket lined by hydrophobic residues, enzyme affinity for ATP is increased 2fold by phosphorylation of the activation loop at THr197, ATP competes with the phosphorylated activation loop, that acts as an autoinhibitory substrate) [Adams 2001]
Metals and ions in eukaryota: Mg2+ [Adams Joseph 2003]; Cd2+ (can partially substitue Mg2+) [Adams 2001]; Co2+ (can partially substitue Mg2+) [Adams 2001]; Mg2+ (dependent on, chelates the beta- and gamma-phosphate of ATP, Mg2+ is the physiologic metal ion, other divalent cations are able to support nucleotide binding, but only Mn2+, Co2+, and Cd2+ can substitute Mg2+ in supporting the catalytic activity) [Adams 2001]; Mn2+ (can partially substitue Mg2+) [Adams 2001]
Activators (+) in eukaryota: cAMP [Adams Joseph 2003]; activation involves the activation loop, a polypeptide region outside the active site cleft, which is reversibly phosphorylated at Thr197, dephosphorylation leads to enzyme activation by 2-3fold [Adams Joseph 2003]; cAMP (binds to the 2 catalytic subunits and activates via dissociation of the regulatory dimer) [Adams 2001]; activation involves the activation loop, a polypeptide region outside the active site cleft, which is reversibly phosphorylated at Thr197, dephosphorylation leads to enzyme 2-3fold activation [Adams 2001]
Inhibitors (-) in eukaryota: phosphorylation of the activation loop leads to enzyme inhibition, in which the phosphorylated activation loop acts as an autoinhibitory substrate blocking the nucleotide binding pocket, competition with ATP [Adams Joseph 2003, Adams 2001]; ADP (noncompetitive inhibition with respect to ATP) [Adams 2001]; guanethidine (noncompetitive inhibiting serine peptide analogue with respect to ATP) [Adams 2001]; peptide inhibitor PKI [Adams 2001]
KM in eukaryota: kinetics of activation and autoinhibition, modeling, pre-steady-state kinetic methods, wild-type and mutant enzymes [Adams Joseph 2003]; kinetics, random kinetic mechanism with kemptide as substrate, reaction kinetic can be influenced by the sort of substrate, pre-steady-state kinetics, slow structural changes during reaction [Adams 2001]
Post-translational modification in eukaryota: phosphoprotein (the enzyme is regulated by reversible phosphorylation of the activation loop at Thr197, a polypeptide region outside the active site cleft, the enzyme is inhibited by phosphorylation, which also increases the affinity for ATP by 2fold, and activated by dephosphorylation) [Adams Joseph 2003]; phosphoprotein (regulation by phosphorylation at Thr197 of the activation loop, enhances ATP binding and phosphotransfer, but only slightly the substrate binding) [Adams 2001]
Variants in eukaryota: T197A (site-directed mutagenesis, highly reduced activity compared to the wild-type enzyme) [Adams Joseph 2003]; T197D (site-directed mutagenesis, reduced activity compared to the wild-type enzyme) [Adams Joseph 2003]
Subunits in eukaryota: structure modeling, structural elements, overview [Adams 2001]; tetramer (a heterotetramer composed of a regulatory dimer and 2 catalytic subunits, the tetramer is inactive, dissociation of the tetramer occurs during activation and cAMP binding) [Adams 2001]
Crystal structure in eukaryota: X-ray diffraction structure analysis [Adams Joseph 2003]; X-ray diffraction structure analysis of the catalytic subunits and the regulatory R2 dimer, enzyme cocrystallized with ATP and a peptide inhibitor [Adams 2001]
Names used in eukaryota: cAMP-dependent protein kinase [Adams Joseph 2003]; PKA [Adams Joseph 2003, Adams 2001]

Protein in Strongylocentrotus purpuratus: sea urchin [Su 2005]
Natural substrates and products in Strongylocentrotus purpuratus: ATP + actin -> ADP + phosphorylated actin (sperm protein substrate) [Su 2005]; ATP + adenylate kinase 1 -> ADP + phosphorylated adenylate kinase 1 (sperm protein substrate) [Su 2005]; ATP + adenylate kinase 5 -> ADP + phosphorylated adenylate kinase 5 (sperm protein substrate) [Su 2005]; ATP + creatine kinase -> ADP + phosphorylated creatine kinase (sperm protein substrate) [Su 2005]; ATP + EPS8 protein -> ADP + EPS8 phosphoprotein (sperm protein substrate) [Su 2005]; ATP + PDE11A protein -> ADP + PDE11A phosphoprotein (sperm protein substrate) [Su 2005]; ATP + PDE5A protein -> ADP + PDE5A phosphoprotein (sperm protein substrate) [Su 2005]; ATP + ubiquinol-cytochrome c reductase complex core protein 2 -> ADP + ubiquinol-cytochrome c reductase complex core phosphoprotein 2 (sperm protein substrate) [Su 2005]; cAMP concentration and PKA activity are increased and important in exocytotic acrosome reaction taking place in fertilization when sperm contacts the egg jelly layer EJ, EJ component fucose sulfate polymer triggers sperm PKA activation [Su 2005]
Substrates and products in Strongylocentrotus purpuratus: ATP + actin -> ADP + phosphorylated actin [Su 2005]; ATP + adenylate kinase 1 -> ADP + phosphorylated adenylate kinase 1 [Su 2005]; ATP + adenylate kinase 5 -> ADP + phosphorylated adenylate kinase 5 [Su 2005]; ATP + creatine kinase -> ADP + phosphorylated creatine kinase [Su 2005]; ATP + EPS8 protein -> ADP + EPS8 phosphoprotein [Su 2005]; ATP + PDE11A protein -> ADP + PDE11A phosphoprotein [Su 2005]; ATP + PDE5A protein -> ADP + PDE5A phosphoprotein [Su 2005]; ATP + ubiquinol-cytochrome c reductase complex core protein 2 -> ADP + ubiquinol-cytochrome c reductase complex core phosphoprotein 2 [Su 2005]; sperm protein substrate identification using peptide analysis via tandem mass spectrometry [Su 2005]
Cofactors in Strongylocentrotus purpuratus: ATP [Su 2005]
Metals and ions in Strongylocentrotus purpuratus: Ca2+ (extracellular Ca2+ is required for enzyme activity in sperm) [Su 2005]; Mg2+ [Su 2005]
Activators (+) in Strongylocentrotus purpuratus: cAMP (dependent on) [Su 2005]; egg jelly layer EJ component fucose sulfate polymer triggers sperm PKA activation [Su 2005]
Inhibitors (-) in Strongylocentrotus purpuratus: H-85 (unspecific kinase inhibitor, inhibits 23% of the acrosome reaction in sperm at 0.03 mM) [Su 2005]; H-89 (PKA inhibitor, inhibits 87% of the acrosome reaction in sperm at 0.03 mM) [Su 2005]; myristoylated PKA peptide inhibitor (14-22 amide, blocks egg jelly layer induction of PKA) [Su 2005]; Ni2+ (inhibits sperm protein phosphorylation by the enzyme) [Su 2005]; nifedipine (inhibits sperm protein phosphorylation by the enzyme) [Su 2005]
Source tissue in Strongylocentrotus purpuratus: semen [Su 2005]; sperm [Su 2005]
pH optimum in Strongylocentrotus purpuratus: 8 (assay at) [Su 2005]
Temperature optimum in Strongylocentrotus purpuratus: 15 °C (in vivo assay at) [Su 2005]
Names used in Strongylocentrotus purpuratus: cyclic AMP-dependent protein kinase [Su 2005]; PKA [Su 2005]

Protein in Plasmodium falciparum: PF3D7_0934800 (Q7K6A0), Q7KQK0 (PF3D7_0934800 (Q7K6A0): catalytic subunit; Q7KQK0: regulatory subunit) [Wurtz 2011]; Q7KQK0 (cAMP-dependent protein kinase regulatory subunit) [Littler 2016]
Natural substrates and products in Plasmodium falciparum: the PKA catalytic subunit a serine/threonine kinase, that can phosphorylate many substrates, such as additional protein kinases and transcription factors [Wurtz 2011]; ATP + apical membrane antigen 1 -> ADP + phosphorylated apical membrane antigen 1 [Littler 2016]
Cofactors in Plasmodium falciparum: ATP (residues of the PfPKA catalytic subunit G40, G42, and G45 are involved in ATP fixation, E82 in ATP stabiization, D175 in orienting the phosphate of ATP) [Wurtz 2011]
Metals and ions in Plasmodium falciparum: Mg2+ (required) [Wurtz 2011]
Activators (+) in Plasmodium falciparum: 6-benzyl-cAMP (activator of PfPKA catalytic subunit) [Wurtz 2011]; cAMP (binding of 2 cAMP molecules to each regulatory subunit alters its affinity for the catalytic subunit, resulting in release of the active catalytic subunit) [Wurtz 2011]; cAMP (the regulatory subunit of Plasmodium falciparum protein kinase A (PfPKA-R) holds the kinase's catalytic subunit (C) in an inactive state by exerting an allosteric inhibitory effect. When two cAMP molecules bind to PKA-R, they stabilize a structural conformation that facilitates its dissociation, freeing PKA-C to phosphorylate downstream substrates such as apical membrane antigen 1) [Littler 2016]
Inhibitors (-) in Plasmodium falciparum: H89 (inhibits PfPKA catalytic subunit activity in vitro, leads to parasite growth arrest and morphological alteration; inhibits PfPKA catalytic subunit activity in vitro, leads to parasite growth arrest and morphological alteration) [Wurtz 2011]; imatinib (competes for the ATP binding site; competes for the ATP binding site) [Wurtz 2011]; protein kinase inhibitor (PKI, a natural endogenous inhibitor; PKI, a natural endogenous inhibitor) [Wurtz 2011]
Function in Plasmodium falciparum: malfunction (downregulation of gene pfpkac mRNA using gene silencing leads to morphological changes in schizont stages and cell cycle arrest, and is also associated with a compensatory decrease in pfpkar mRNA levels, suggesting a transcriptional self-regulation of the PfPKA signalling network) [Wurtz 2011]; metabolism (the cAMP/PfPKA signalling pathway is essential for parasite growth and survival, mechanism and regulation, model of cAMP/PKA signalling pathway in Plasmodium falciparum, and of signalling events including PfPKA catalytic subunit during the Plasmodium falciparum life cycle, overview. The cAMP pathway regulates sporozoite motility and hepatic cell invasion by Plasmodium falciparum sporozoites. Putative role for PfPKA in the induction of gametocytogenesis, in erythrocyte invasion by merozoites, and in the regulation of mitochondrial protein traffic. Highly complex relationship between cAMP/PfPKA and calcium pathways in the asexual life cycle, with a key role of PfPKA in anion transport across the erythrocyte membrane, overview) [Wurtz 2011]; PKA has two regulatory subunits, which bind to and inhibit two catalytic subunits, domain organization and structure comparison with mammalian/human enzymes, overview. Sequence E221-C226-P227-P228-F229-Y23 and residue E161 of the PfPKA catalytic subunit are involved in substrate recognition, residues K63, D211, D157, N162, and E199 are required for catalysis [Wurtz 2011]; physiological function (Plasmodium falciparum cAMP-dependent protein kinase plays an important role in the parasite's life cycle. The parasites appear to have tightly controlled mechanisms for selfregulating PfPKA levels to maintain appropriate PKA signalling) [Wurtz 2011]; evolution (cAMP-dependent protein kinases are a major regulator of signal transduction that arose prior to the origin of multicellularity in eukaryotes. In mammalian protein kinase A (PKAs), the two binding sites of the regulatpory R subunits display positive cooperativity upon cAMP binding. The C-terminal CBD2, or B site, is always exposed and immediately available for nucleotide binding. When this site is occupied, it stabilizes structural changes within CBD1 that drastically increase its affinity for cAMP and promote subunit dissociation and hence activation. The regulatory subunit of Plasmodium falciparum protein kinase A (PfPKA-R) utilizes a similar two-state cooperative binding mechanism that provides an enthalpically driven interaction with nanomolar affinity for cAMP, as in vertebrates) [Littler 2016]
Function in Plasmodium falciparum: malfunction (uncontrolled premature activation of cAMP-dependent protein kinase regulatory subunit (PfPKA-R) is disruptive to parasite survival) [Littler 2016]; physiological function (cAMP-dependent protein kinases are a major regulator of signal transduction) [Littler 2016]
Localisation in Plasmodium falciparum: cytosol [Wurtz 2011]
Source tissue in Plasmodium falciparum: in cytosolic extracts of both the asexual and sexual stages of the parasite, catalytic and regulatory subunits of PfPKA are expressed weakly during the ring and trophozoite stages compared to the schizont stage, and pfpkac mRNA levels are lower in gametocytes and gametes [Wurtz 2011]
Subunits in Plasmodium falciparum: heterotetramer (alpha2beta2, 2 * 42200, about, catalytic subunit, + 2 * 50800, about, regulatory subunit, sequence calculation) [Wurtz 2011]; structure comparison with mammalian enzymes, overview [Wurtz 2011]
Molecular weight in Plasmodium falciparum: 42200 Da (alpha2beta2, 2 * 42200, about, catalytic subunit, + 2 * 50800, about, regulatory subunit, sequence calculation) [Wurtz 2011]; 50800 Da (alpha2beta2, 2 * 42200, about, catalytic subunit, + 2 * 50800, about, regulatory subunit, sequence calculation) [Wurtz 2011]
pI in Plasmodium falciparum: 7.49 (regulatory subunit, sequence calculation) [Wurtz 2011]; 9.11 (catalytic subunit, sequence calculation) [Wurtz 2011]
Crystal structure in Plasmodium falciparum: hanging drop vapor diffusion method at 4°C [Littler 2016]
Cloning in Plasmodium falciparum: gene pfpkac encoding the catalytic subunit, phylogenetic analysis [Wurtz 2011]; gene pfpkar encoding the regulatory subunit, phylogenetic analysis and sequence comparison [Wurtz 2011]; expression in Escherichia coli [Littler 2016]
Application in Plasmodium falciparum: drug development (the enzyme represents an attractive target for the development of anti-malarial drugs) [Wurtz 2011]
Names used in Plasmodium falciparum: cyclic AMP-dependent protein kinase [Wurtz 2011]; PKA [Wurtz 2011, Littler 2016]; protein kinase A [Wurtz 2011, Littler 2016]

Protein in Xenopus laevis: studied in [Eyers 2005]; mature female frogs [Kim 2006]
Natural substrates and products in Xenopus laevis: the enzyme regulates the G2/M transition in oocytes of Xenopus laevis, it also blocks progesterone-induced germinal vesicle envelope breakdown GVBD, Cdc-25-dependent dephosphorylation of Tyr15 in Cdc2, and synthesis of MEKK Mos [Eyers 2005]
Substrates and products in Xenopus laevis: ATP + Kemptide -> ADP + phosphorylated Kemptide (peptide substrate, activity of catalytic PKA subunit) [Eyers 2005]; ATP + 5HT7 receptor -> ADP + phosphorylated 5HT7 receptor (recombinant rat 5HT7 receptor reconstituted in frog oocytes, overview) [Kim 2006]; ATP + Cav3.2 T-type Ca2+ channel -> ADP + phosphorylated Cav3.2 T-type Ca2+ channel (recombinant human Ca2+ channel reconstituted in frog oocytes, overview) [Kim 2006]; ATP + Nav1.4 T-type Na+ channel -> ADP + phosphorylated Nav1.4 T-type Na+ channel (recombinant rat Na+ channel reconstituted in frog oocytes, overview) [Kim 2006]; the localization of the structural region of the reconstituted channel protein substrates contribute to PKA-mediated stimulation [Kim 2006]
Cofactors in Xenopus laevis: ATP [Eyers 2005, Kim 2006]
Metals and ions in Xenopus laevis: Mg2+ [Eyers 2005, Kim 2006]
Activators (+) in Xenopus laevis: cAMP (dependent on) [Eyers 2005]; 8-bromo-cAMP [Kim 2006]; forskolin [Kim 2006]
Inhibitors (-) in Xenopus laevis: PKI (recombinant His-tagged rabbit PKA inhibitor protein PKI, binding involves Arg133) [Eyers 2005]; H89 (i.e. N-[2-(4-bromocinnamylamino) ethyl]-5-isoquinoline) [Kim 2006]; protein kinase A inhibitor peptide PKI [Kim 2006]
KM in Xenopus laevis: kinetics of enzyme activity and activation [Kim 2006]
Source tissue in Xenopus laevis: oocyte [Eyers 2005, Kim 2006]
Variants in Xenopus laevis: D328A (site-directed mutagenesis of the catalytic subunit, mutant shows decreased interaction with the regulatory RI subunit) [Eyers 2005]; D328A/K72H (site-directed mutagenesis of the catalytic subunit, inactive mutant showing decreased interaction with the regulatory RII subunit) [Eyers 2005]; K72H (site-directed mutagenesis of the catalytic subunit, inactive mutant) [Eyers 2005]; K72R (site-directed mutagenesis of the catalytic subunit, inactive mutant) [Eyers 2005]; microinjection of mutant subunits C in Xenopus oocytes, overview [Eyers 2005]; R133A (site-directed mutagenesis of the catalytic subunit, mutant shows decreased interaction with the regulatory RII subunit) [Eyers 2005]; R133A/K72H (site-directed mutagenesis of the catalytic subunit, inactive mutant showing decreased interaction with the regulatory RII subunit) [Eyers 2005]; reconstitution of the PKA cascade in Xenopus laevis oocytes, overview [Kim 2006]
Subunits in Xenopus laevis: Arg133 is essential for binding of the catalytic subunit C to the regulatory subunit RII [Eyers 2005]
pH optimum in Xenopus laevis: 7.4 (assay at) [Eyers 2005]
Temperature optimum in Xenopus laevis: 30 °C (assay at) [Eyers 2005]
Cloning in Xenopus laevis: expression of N-terminally His6-tagged wild-type and mutant catalytic subunits C in Escherichia coli strain BL21(DE3) [Eyers 2005]
Purification in Xenopus laevis: recombinant N-terminally His6-tagged wild-type and mutant catalytic subunits C from Escherichia coli strain BL21(DE3) by nickel affinity chromatography [Eyers 2005]
Names used in Xenopus laevis: PKA [Eyers 2005, Kim 2006]; cAMP-dependent protein kinase A [Kim 2006]

Protein in Cricetulus griseus: PRKACA (P25321), PRKACB (P68180) [Howard 1991]; studied in [Langer 2005]; PRKACA (P25321) [Kudlinzki 2015]
Natural substrates and products in Cricetulus griseus: ATP + a protein -> ADP + a phosphoprotein [Kudlinzki 2015]
Substrates and products in Cricetulus griseus: ATP + Kemptide -> ADP + phosphorylated Kemptide (activity of catalytic PKA subunit) [Langer 2005]; the enzyme performs autophosphorylation at Ser10, Ser139, Thr197, and Ser338 [Langer 2005]
Cofactors in Cricetulus griseus: ATP [Langer 2005]
Metals and ions in Cricetulus griseus: Mg2+ [Langer 2005]
Activators (+) in Cricetulus griseus: cAMP (dependent on) [Langer 2005]
Inhibitors (-) in Cricetulus griseus: IAAGRTGRRQAIHDILVAA [Kudlinzki 2015]
Source tissue in Cricetulus griseus: cell culture [Howard 1991]; cell culture (ovary cell line) [Howard 1991]; CHO cell [Langer 2005]
Post-translational modification in Cricetulus griseus: phosphoprotein (autophosphorylation at Ser10, Ser139, Thr197, and Ser338) [Langer 2005]
Variants in Cricetulus griseus: removal of residues S10, S139, and S338 plus Akt/PKB-like mutations of the ATP binding site render PKA to a Akt/PKB similar enzyme, overview [Langer 2005]; S10A/S139D/S338D (site-directed mutagenesis, mutant shows activity and properties similar to the wild-type enzyme) [Langer 2005]; S10A/S139D/T197D/S338D (site-directed mutagenesis, mutant shows reduced expression level in Escherichia coli and impaired folding) [Langer 2005]; S10A/S139D/T197E/S338D (site-directed mutagenesis, mutant shows reduced expression level in Escherichia coli and impaired folding) [Langer 2005]
Subunits in Cricetulus griseus: structure of catalytic subunit C with ATP binding cleft and activation loop, overview [Langer 2005]
pH optimum in Cricetulus griseus: 7.5 (assay at) [Langer 2005]
Temperature optimum in Cricetulus griseus: 22 °C (assay at room temperature) [Langer 2005]
Crystal structure in Cricetulus griseus: hanging drop vapor diffusion method, using 16-23% (v/v) methanol [Kudlinzki 2015]
Cloning in Cricetulus griseus: expression of wild-type and mutant PKAs in Escherichia coli strain BL21(DE3) [Langer 2005]; expressed in Escherichia coli BL21(DE3) cells [Kudlinzki 2015]
Purification in Cricetulus griseus: recombinant wild-type and mutant PKAs from Escherichia coli strain BL21(DE3) [Langer 2005]; HisTrap column chromatography and Mono S column chromatography [Kudlinzki 2015]
Application in Cricetulus griseus: drug development (recombinant PKA can be mutated to resemble Akt/PKB, which cannot be easily recombinantly expressed, mutant PKA can be used as surrogate enzyme for Akt/PKB in drug design) [Langer 2005]
Names used in Cricetulus griseus: cAMP-dependent protein kinase, alpha-catalytic subunit [Howard 1991]; cAMP-dependent protein kinase, beta-catalytic subunit [Howard 1991]; PKA [Langer 2005]; PKAc (catalytic subunit of cAMP-dependent protein kinase) [Kudlinzki 2015]

Protein in Komagataella pastoris: studied in [Frajnt 2003]
Substrates and products in Komagataella pastoris: ATP + casein -> ADP + phosphorylated casein (enzyme activity is preferably activated by cAMP, 25% lower activity with cGMP) [Frajnt 2003]; ATP + histone H2A -> ADP + phosphorylated histone H2A (enzyme activity is preferably activated by cAMP, 40% lower activity with cGMP) [Frajnt 2003]; ATP + histone H3S -> ADP + phosphorylated histone H3S (enzyme activity is preferably activated by cAMP, 60% lower activity with cGMP) [Frajnt 2003]; ATP + Kemptide -> ADP + Kemptide phosphate (enzyme activity is preferably activated by cAMP, 80% lower activity with cGMP) [Frajnt 2003]; ATP + maltose binding protein -> ADP + phosphorylated maltose binding protein (enzyme activity is preferably activated by cAMP, 35% lower activity with cGMP) [Frajnt 2003]; ATP + phosvitin -> ADP + phosphorylated phosvitin (enzyme activity is preferably activated by cAMP, 33% lower activity with cGMP) [Frajnt 2003]; ATP + protamine sulfate -> ADP + phosphoprotamine sulfate (enzyme activity is about equally activated by cAMP and cGMP, and derivatives of cAMP) [Frajnt 2003]; ATP + pyruvate kinase -> ADP + phosphorylated pyruvate kinase (enzyme activity is about equally activated by cAMP and cGMP) [Frajnt 2003]; ATP + ribosomal protein S6 -> ADP + phosphorylated ribosomal protein S6 (substrate from purified Saccharomyces cerevisiae ribosomes, enzyme activity is preferably activated by cAMP, lower activity with cGMP) [Frajnt 2003]; the enzyme performs autophosphorylation, substrate specificity depends on activating agents cAMP or cGMP, overview [Frajnt 2003]
Cofactors in Komagataella pastoris: ATP [Frajnt 2003]
Metals and ions in Komagataella pastoris: Mg2+ [Frajnt 2003]
Activators (+) in Komagataella pastoris: 8-bromo-cAMP (activates to same extent as cAMP) [Frajnt 2003]; 8-chloro-cAMP (activates to same extent as cAMP) [Frajnt 2003]; cAMP (dependent on, degree of enzyme activation by cAMP or cGMP depends on the substrate) [Frajnt 2003]; cGMP (activates, degree of enzyme activation by cAMP or cGMP depends on the substrate) [Frajnt 2003]; no stimulation by N6,2'-O-dibutyryl-cAMP [Frajnt 2003]
Post-translational modification in Komagataella pastoris: phosphoprotein (the enzyme performs autophosphorylation) [Frajnt 2003]
Subunits in Komagataella pastoris: x * 50000, about, regulatory subunit RII, SDS-PAGE [Frajnt 2003]
Molecular weight in Komagataella pastoris: 50000 Da (x * 50000, about, regulatory subunit RII, SDS-PAGE) [Frajnt 2003]
pH optimum in Komagataella pastoris: 7.5 (assay at) [Frajnt 2003]
Temperature optimum in Komagataella pastoris: 30 °C (assay at) [Frajnt 2003]
Purification in Komagataella pastoris: by ammonium sulfate fractionation, dialysis, DEAE ion exchange and P11 cellulose chromatography, and hydroxyapatite chromatography, concentration steps on PEG20000 [Frajnt 2003]
Names used in Komagataella pastoris: cyclic AMP dependent protein kinase [Frajnt 2003]; PKA [Frajnt 2003]; protein kinase A [Frajnt 2003]

References:
[Adams Joseph 2003] Adams Joseph, A. Activation loop phosphorylation and catalysis in protein kinases: is there functional evidence for the autoinhibitor model? (2003), Biochemistry, 42, 601-607.
[Adams 2001] Adams, J.A. Kinetic and catalytic mechanisms of protein kinases (2001), Chem. Rev., 101, 2271-2290.
[Howard 1991] Howard, P.; Day, K.H.; Kim, K.E.; Richardson, J.; Thomas, J.; Abraham, I.; Fleischmann, R.D.; Gottesman, M.M.; Maurer, R.A. Decreased catalytic subunit mRNA levels and altered catalytic subunit mRNA structure in a cAMP-resistant Chinese hamster ovary cell line (1991), J. Biol. Chem., 266, 10189-10195.
[Frajnt 2003] Frajnt, M.; Cytrynska, M.; Jakubowicz, T. The effect of cAMP and cGMP on the activity and substrate specificity of protein kinase A from methylotrophic yeast Pichia pastoris (2003), Acta Biochim. Pol., 50, 1111-1118.
[Murthy 2003] Murthy, K.S.; Zhou, H. Selective phosphorylation of the IP3R-I in vivo by cGMP-dependent protein kinase in smooth muscle (2003), Am. J. Physiol. Gastronintest. Liver Physiol., 284, G221-230.
[Su 2005] Su, Y.H.; Chen, S.H.; Zhou, H.; Vacquier, V.D. Tandem mass spectrometry identifies proteins phosphorylated by cyclic AMP-dependent protein kinase when sea urchin sperm undergo the acrosome reaction (2005), Dev. Biol., 285, 116-125.
[Langer 2005] Langer, T.; Sreeramulu, S.; Vogtherr, M.; Elshorst, B.; Betz, M.; Schieborr, U.; Saxena, K.; Schwalbe, H. Folding and activity of cAMP-dependent protein kinase mutants (2005), FEBS Lett., 579, 4049-4054.
[Patel 2004] Patel, R.; Soulages, J.L.; Wells, M.A.; Arrese, E.L. cAMP-dependent protein kinase of Manduca sexta phosphorylates but does not activate the fat body triglyceride lipase (2004), Insect Biochem. Mol. Biol., 34, 1269-1279.
[Zhou 2003] Zhou, R.; Cao, X.; Watson, C.; Miao, Y.; Guo, Z.; Forte, J.G.; Yao, X. Characterization of protein kinase A-mediated phosphorylation of ezrin in gastric parietal cell activation (2003), J. Biol. Chem., 278, 35651-35659.
[Eyers 2005] Eyers, P.A.; Liu, J.; Hayashi, N.R.; Lewellyn, A.L.; Gautier, J.; Maller, J.L. Regulation of the G2/M transition in Xenopus oocytes by the cAMP-dependent protein kinase (2005), J. Biol. Chem., 280, 24339-24346.
[Liu 2005] Liu, M.; Large, W.A.; Albert, A.P. Stimulation of beta-adrenoceptors inhibits store-operated channel currents via a cAMP-dependent protein kinase mechanism in rabbit portal vein myocytes (2005), J. Physiol., 562, 395-406.
[Kim 2006] Kim, J.A.; Park, J.Y.; Kang, H.W.; Huh, S.U.; Jeong, S.W.; Lee, J.H. Augmentation of Cav3.2 T-type calcium channel activity by cAMP-dependent protein kinase A (2006), J. Pharmacol. Exp. Ther., 318, 230-237.
[Wurtz 2011] Wurtz, N.; Chapus, C.; Desplans, J.; Parzy, D. cAMP-dependent protein kinase from Plasmodium falciparum: an update (2011), Parasitology, 138, 1-25.
[Kudlinzki 2015] Kudlinzki, D.; Linhard, V.L.; Saxena, K.; Sreeramulu, S.; Gande, S.; Schieborr, U.; Dreyer, M.; Schwalbe, H. High-resolution crystal structure of cAMP-dependent protein kinase from Cricetulus griseus (2015), Acta Crystallogr. Sect. F, 71, 1088-1093.
[Drumm 2014] Drumm, B.T.; Sergeant, G.P.; Hollywood, M.A.; Thornbury, K.D.; McHale, N.G.; Harvey, B.J. The role of cAMP dependent protein kinase in modulating spontaneous intracellular Ca2+ waves in interstitial cells of Cajal from the rabbit urethra (2014), Cell Calcium, 56, 181-187.
[Fuller 2014] Fuller, M.D.; Fu, Y.; Scheuer, T.; Catterall, W.A. Differential regulation of CaV1.2 channels by cAMP-dependent protein kinase bound to A-kinase anchoring proteins 15 and 79/150 (2014), J. Gen. Physiol., 143, 315-324.
[Littler 2016] Littler, D.R.; Bullen, H.E.; Harvey, K.L.; Beddoe, T.; Crabb, B.S.; Rossjohn, J.; Gilson, P.R. Disrupting the allosteric interaction between the Plasmodium falciparum cAMP-dependent kinase and its regulatory subunit (2016), J. Biol. Chem., 291, 25375-25386 .